A compound

Properties
* Formula: C16H19NO3
* Exact mass: 273.1365
* Mol weight: 273.33

Reactions
* (4aS,10bR)-Noroxomaritidine <=> this compound (R11759)
* this compound <=> Vittatine (R11760)

Pathways
* Isoquinoline alkaloid biosynthesis (map00950)

This compound is (-)-8-Demethylmaritidine.
KEGG compound C12180
Also called: Normaritidine

Cross-references
* PubChem: 14326
* ChEBI: 31027
* KNApSAcK: C00027600 C00027784
* J-GLOBAL: J2.781.296A
